MNXR206124: reaction in the MetaNetX namespace

Reaction: PMF (MNXM01) [side 1] + Neoprontosil (MNXM1560686) [side 1] = PMF (MNXM01) [side 2] + Neoprontosil (MNXM1560686) [side 2]
Mass and charge balanced. Transport between compartments.
Compounds:
- PMF (MNXM01; mnx:PMF), H, charge 1, SMILES [H+]
- Neoprontosil (MNXM1560686; vmhM:neopront), C18H14N4O10S3, charge -2, SMILES CC([O-])=NC1=C(S(=O)(=O)[O-])C=C2C=C(S(=O)(=O)O)/C(=N\NC3=CC=C(S(N)(=O)=O)C=C3)C(=O)C2=C1

The same reaction in each source database:
- VMH NEOPRONTt2r: h [extracellular] + Neoprontosil [extracellular] => h [cytosol] + Neoprontosil [cytosol]
- VMH NEOPRONTt2rpp: h [periplasm] + Neoprontosil [periplasm] => h [cytosol] + Neoprontosil [cytosol]
